Pentacyclic triterpene natural product, ursolic acid and its prodrug US597 inhibit targets within cell adhesion pathway and prevent cancer metastasis
A pentacyclic triterpene natural product, ursolic acid and its prodrug US597 inhibit targets within cell adhesion pathway and prevent cancer metastasis. Liping Xiang, et al. Oncotarget. 2015 Apr 20;6(11):9295-9312. PMC4496218, F9

. A possible mechanism underlying the inhibitory effect of UA/US597 on cancer metastasis.

Possible Homo sapiens genes, matched automatically to the figure's text: PTEN, VCAM1, ICAM1
